Curated chemical-gene interactions, Comparative Toxicogenomics Database
Organism: Mus musculus

The compound results in increased expression of mRNA:
- Sirt1 (PMID 23993977)

The compound results in increased expression of protein:
- Sirt1 (PMID 23993977)

Compound: salvianolic acid (MeSH C568740)
